Paspaline B (cpd31206) in ModelSEED biochemistry

formula C28H37NO3, charge 0, mass 435.2773; SMILES CC(C)(O)[C@@H]1CC[C@]2(C=O)[C@H](CC[C@@]3(C)[C@H]2CC[C@H]2Cc4c([nH]c5ccccc45)[C@@]23C)O1; InChIKey AYNSNFZADBZRGD-QEXKWOBCSA-N

KEGG C20587

Formed in:
- 2 NADPH + 2 O2 + 2 H+ + Paspaline => 3 H2O + 2 NADP + Paspaline B (rxn40190)
Consumed in:
- NADPH + O2 + Paspaline B => H2O + NADP + Formate + 12-Demethyl-11,12-dehydropaspaline (rxn40177)
- Paspaline B => Terpendole G (rxn40191)